Polypeptide chain elongation in Actinobacillus pleuropneumoniae serotype 7 (strain AP76)

Class: Protein biosynthesis

Member: Elongation factor P, gene efp (APP7_0718), UniProt B3H1A1
  Location: Cytoplasm
  Function: Involved in peptide bond synthesis. Alleviates ribosome stalling that occurs when 3 or more consecutive Pro residues or the sequence PPG is present in a protein, possibly by augmenting the peptidyl transferase activity of the ribosome. Modification of Lys-34 is required for alleviation.
  Evidence for the pathway: by sequence model
